(8E,10E)-dodeca-8,10-dienol biosynthesis

Organisms with evidence: Homo sapiens
Source: MetaCyc
The source copy stores no step order; order and directions below are inferred from shared metabolites.

Identifier: PWY-7654
Pathway class: Hormone, Neurotransmitter, and Signaling Molecule Biosynthesis; Metabolic Clusters
Expected taxonomic range: Lepidoptera

Reaction steps:
1. palmitoyl-CoA + an oxidized electron-transfer flavoprotein + H+ => (2E)-hexadecenoyl-CoA + a reduced electron-transfer flavoprotein (EC 1.3.8.9; RXN-16540)
   no enzyme is linked to this step in the database
2. (2E)-hexadecenoyl-CoA + H2O <=> (S)-3-hydroxyhexadecanoyl-CoA (EC 4.2.1.17; RXN-14272)
   enzyme: (E)-hexadec-2-enoyl-CoA hydratase, gene not recorded
3. (S)-3-hydroxyhexadecanoyl-CoA + NAD+ <=> 3-oxopalmitoyl-CoA + NADH + H+ (EC 1.1.1.211; RXN-14271)
   enzyme: (S)-3-hydroxypalmitoyl-CoA oxidoreductase, gene not recorded
4. coenzyme A + 3-oxopalmitoyl-CoA => acetyl-CoA + myristoyl-CoA (EC 2.3.1.155; 2.3.1.155-RXN)
   no enzyme is linked to this step in the database
5. myristoyl-CoA + an oxidized electron-transfer flavoprotein + H+ => (2E)-tetradec-2-enoyl-CoA + a reduced electron-transfer flavoprotein (EC 1.3.8.8; RXN-14131)
   enzyme: myristoyl-CoA dehydrogenase [Homo sapiens], encoded by ACADL (P28330); located in mitochondrion
6. (2E)-tetradec-2-enoyl-CoA + H2O <=> (S)-3-hydroxytetradecanoyl-CoA (EC 4.2.1.17; RXN-14273)
   enzyme: trans-tetradec-2-enoyl-CoA hydratase, gene not recorded
7. (S)-3-hydroxytetradecanoyl-CoA + NAD+ => 3-oxomyristoyl-CoA + NADH + H+ (RXN-12507)
   no enzyme is linked to this step in the database
8. 3-oxomyristoyl-CoA + coenzyme A => lauroyl-CoA + acetyl-CoA (EC 2.3.1.16; RXN-14268)
   enzyme: lauroyl-CoA acetyl-CoA acyltransferase, gene not recorded
9. lauroyl-CoA + 2 ferrocytochrome b5 + oxygen + 2 H+ => (9E)-dodecenoyl-CoA + 2 ferricytochrome b5 + 2 H2O (EC 1.14.19.-; RXN-16541)
   no enzyme is linked to this step in the database
10. (9E)-dodecenoyl-CoA + 2 ferrocytochrome b5 + oxygen + 2 H+ => (8E,10E)-dodeca-8,10-dienoyl-CoA + 2 ferricytochrome b5 + 2 H2O (EC 1.14.19.-; RXN-16542)
   no enzyme is linked to this step in the database
11. (8E,10E)-dodeca-8,10-dienoate + 2 NADPH + 3 H+ => (8E,10E)-dodeca-8,10-dienol + 2 NADP+ + H2O (EC 1.2.1.-; RXN-16543)
   no enzyme is linked to this step in the database

Genes (1): ACADL
